Pathway: L-isoleucine biosynthesis
Organism: Maridesulfovibrio salexigens (strain ATCC 14822 / DSM 2638 / NCIMB 8403 / VKM B-1763) (Desulfovibrio salexigens)

Class: Amino-acid biosynthesis

Sub-pathway: L-isoleucine from 2-oxobutanoate
Step 2 of 4: Ketol-acid reductoisomerase (NADP(+)), gene ilvC (Desal_2396), UniProt C6BXE6, EC 1.1.1.86
  (2R)-2,3-dihydroxy-3-methylbutanoate + NADP(+) = (2S)-2-acetolactate + NADPH + H(+) [RHEA:22068]
  (2R,3R)-2,3-dihydroxy-3-methylpentanoate + NADP(+) = (S)-2-ethyl-2-hydroxy-3-oxobutanoate + NADPH + H(+) [RHEA:13493]
  Cofactors: Mg(2+)
  Evidence for the pathway: by sequence model
Step 3 of 4: Dihydroxy-acid dehydratase, gene ilvD (Desal_3776), UniProt C6BUM7, EC 4.2.1.9
  (2R)-2,3-dihydroxy-3-methylbutanoate => 3-methyl-2-oxobutanoate + H2O [RHEA:24809]
  (2R,3R)-2,3-dihydroxy-3-methylpentanoate => (S)-3-methyl-2-oxopentanoate + H2O [RHEA:27694]
  Cofactors: [2Fe-2S] cluster, Mg(2+)
  Evidence for the pathway: by sequence model
